(3R)-hydroxyhexadecanoyl-[ACP] = (2E)-hexadecenoyl-[ACP] + H2O
Rhea reaction RHEA:41908

Left side:
- (3R)-hydroxyhexadecanoyl-[ACP]: GENERIC:9650; reactive part O-(S-3R-hydroxyhexadecanoylpantetheine-4'-phosphoryl)-L-serine residue (CHEBI:78480)
Right side:
- (2E)-hexadecenoyl-[ACP]: GENERIC:9651; reactive part O-(S-2E-hexadecenoylpantetheine-4'-phosphoryl)-L-serine residue (CHEBI:78481)
- H2O [water]: CHEBI:15377; formula H2O, charge 0; SMILES O
Reaction SMILES (left to right): *N[C@@H](COP(=O)([O-])OCC(C)(C)[C@@H](O)C(=O)NCCC(=O)NCCSC(=O)C[C@H](O)CCCCCCCCCCCCC)C(*)=O>>*N[C@@H](COP(=O)([O-])OCC(C)(C)[C@@H](O)C(=O)NCCC(=O)NCCSC(=O)/C=C/CCCCCCCCCCCCC)C(*)=O.[H]O[H]
Status: approved, chemically balanced.
Gene Ontology function: GO:0019171 (3R)-hydroxyacyl-[acyl-carrier-protein] dehydratase activity
Cross-references: MetaCyc 4.2.1.61-RXN
Specific form of: a (3R)-hydroxyacyl-[ACP] = a (2E)-enoyl-[ACP] + H2O (RHEA:13097)

Enzymes curated in Swiss-Prot (8 proteins, 7 organisms):
- Arabidopsis thaliana (Mouse-ear cress): MTHD, 3-hydroxyacyl-[acyl-carrier-protein] dehydratase, mitochondrial (Q9FJI2; physiological direction left-to-right; experimental; PMID:28202596)
- Escherichia coli (strain K12): fabA, 3-hydroxydecanoyl-[acyl-carrier-protein] dehydratase (P0A6Q3; physiological direction left-to-right; experimental; PMID:8910376); fabZ, 3-hydroxyacyl-[acyl-carrier-protein] dehydratase FabZ (P0A6Q6; physiological direction left-to-right; experimental; PMID:8910376)
- Homo sapiens (Human): FASN, Fatty acid synthase (P49327; physiological direction left-to-right; experimental; PMID:7567999, PMID:8962082, PMID:9356448)
- Bos taurus (Bovine): FASN, Fatty acid synthase (Q71SP7; physiological direction left-to-right; curator inference; PMID:16772574)
- Gallus gallus (Chicken): FASN, Fatty acid synthase (P12276; physiological direction left-to-right; by similarity)
- Mus musculus (Mouse): Fasn, Fatty acid synthase (P19096; physiological direction left-to-right; by similarity)
- Rattus norvegicus (Rat): Fasn, Fatty acid synthase (P12785; physiological direction left-to-right; by similarity)

Literature: PMID:7567999, PMID:8910376, PMID:8962082
